Mitochondrial calcium uniporter (MCU) complex
Class: ion channel

Members:
- mitochondrial calcium uniporter: MCU (mitochondrial calcium uniporter)
- mitochondrial calcium uniporter dominant negative subunit beta: MCUB (mitochondrial calcium uniporter dominant negative subunit beta)
- single-pass membrane protein with aspartate rich tail 1: SMDT1 (single-pass membrane protein with aspartate rich tail 1)
- mitochondrial calcium uptake 1: MICU1 (mitochondrial calcium uptake 1)
- mitochondrial calcium uptake 2: MICU2 (mitochondrial calcium uptake 2)
- mitochondrial calcium uptake 3: MICU3 (mitochondrial calcium uptake 3)